# NOS2
Organism: Homo sapiens
Identifier: P35228
Protein name: Nitric oxide synthase, inducible

Regulation collected from pathway and interaction resources:
1. NFKB1 (Nuclear factor NF-kappa-B p105 subunit) activates NOS2 [ACSN, Wang; PMID 19383900, 7500013, 7508926, 9486205]
2. HIF1A (Hypoxia-inducible factor 1-alpha) activates NOS2 [ACSN, Wang; PMID 7500013, 7508926, 9486205]
3. RELA (Transcription factor p65) inhibits NOS2 [ACSN, HINT, Wang; PMID 19383900, 17720813, 18668140]
4. SRC (Proto-oncogene tyrosine-protein kinase Src) activates NOS2 [HPRD, PhosphoPoint, PhosphoSite, RLIMS-P, SIGNOR, Sparser, Wang, iPTMnet; PMID 16116474, 19875457, 20015194]
5. ARNT+HIF1A complex activates NOS2 [SPIKE; PMID 14517667]
6. IRF1 (Interferon regulatory factor 1) activates NOS2 [SPIKE, Wang; PMID 9988718]
7. MAPK3 (Mitogen-activated protein kinase 3) activates (majority of sources) or inhibits NOS2 [PhosphoSite, SIGNOR, Wang, iPTMnet; PMID 17804409]
8. PPARG (Peroxisome proliferator-activated receptor gamma) inhibits NOS2 [SPIKE, Wang; PMID 10848596]
9. STAT3 (Signal transducer and activator of transcription 3) activates NOS2 [SPIKE; PMID 15950906]
10. TGFB1 (Transforming growth factor beta-1 proprotein) inhibits NOS2 [SPIKE, Wang; PMID 10362813]
11. Signalling regulators without a cited paper, each activates NOS2: ARNT, ATF2, CD44, CXCL11, CXCL12, CYP2E1, EGFR, EP300, FGF13, FOXO1, HGF, HNF1A, HNRNPD, IFNG, IL12A, IL12B, IL12RB1, IL12RB2, IL13, IL18, IL18R1, IL18RAP, IL1B, IL23A, IL23R, ISG15, JAK2, KHSRP, LBP, LRBA, MAPK11, MAPK14, MST1, NAMPT, NFKB2, NPPA, NPPC, NR0B2, NR1H3, NR2F1, PRKCZ, PTGS2, RXRA, SERPINC1, SUCLA2, TLR3, TNF, TXLNG, TYK2 [Wang]
12. Signalling regulators without a cited paper, each inhibits NOS2: EDN1, HMOX1, IL10, IL4, JUN, ODC1, PPARA, PROC, S100B, SP1, SPP1, STAT5A, STAT5B, TLR9, VEGFA, VIP [Wang]
13. NFKB1 complex induces transcription of NOS2 [ExTRI, GEREDB, NTNU.Curated, Pavlidis2021, TFactS, TRRUST; PMID 10079054, 10085153, 10202009, 10229863, 10334927, 10393859, 10462483, 10844594, 11036073, 11131279, 11254551, 11399519, 11438703, 11469895, 11474579, 11594750, 11711492, 11724787, 11732012, 11755929, 11903618, 12057007, 12417260, 12502498, 12595462, 12667961, 12950447, 14530348, 14630716, 14638407, 14754879, 14978160, 15170030, 15350552, 15582593, 15683737, 15753535, 15890551, 16140971, 16259964, 16274887, 16283237, 16318585, 16527246, 16687394, 16878024, 17035338, 17041221, 17081374, 17113796, 17158780, 17340133, 17681838, 17720813, 18041089, 18057724, 18212534, 19002103, 19323834, 19766095, 20022949, 20159982, 20510882, 20600530, 20637660, 21311674, 21430289, 22949549, 23029446, 23085209, 23454417, 23554653, 23812491, 24144353, 24333653, 24341698, 24360823, 24968300, 7474651, 7493996, 7692452, 8569701, 8662618, 8760147, 8830655, 8903404, 8943252, 9065784, 9307029, 9435553, 9452998, 9614127, 9679644, 9685183, 9712833, 9754583, 9754830, 9824673]
14. NFKB1+NFKB2 complex induces transcription of NOS2 [ExTRI, GEREDB, NTNU.Curated, Pavlidis2021, TFactS, TRRUST; PMID 10079054, 10085153, 10202009, 10229863, 10334927, 10393859, 10462483, 10844594, 11036073, 11131279, 11254551, 11399519, 11438703, 11469895, 11474579, 11594750, 11711492, 11724787, 11732012, 11755929, 11903618, 12057007, 12417260, 12502498, 12595462, 12667961, 12950447, 14530348, 14630716, 14638407, 14754879, 14978160, 15170030, 15350552, 15582593, 15683737, 15753535, 15890551, 16140971, 16259964, 16274887, 16283237, 16318585, 16527246, 16687394, 16878024, 17035338, 17041221, 17081374, 17113796, 17158780, 17340133, 17681838, 17720813, 18041089, 18057724, 18212534, 19002103, 19323834, 19766095, 20022949, 20159982, 20510882, 20600530, 20637660, 21311674, 21430289, 22949549, 23029446, 23085209, 23454417, 23554653, 23812491, 24144353, 24333653, 24341698, 24360823, 24968300, 7474651, 7493996, 7692452, 8569701, 8662618, 8760147, 8830655, 8903404, 8943252, 9065784, 9307029, 9435553, 9452998, 9614127, 9679644, 9685183, 9712833, 9754583, 9754830, 9824673]
15. NFKB1+REL complex induces transcription of NOS2 [ExTRI, GEREDB, NTNU.Curated, Pavlidis2021, TFactS, TRRUST; PMID 10079054, 10085153, 10202009, 10229863, 10334927, 10393859, 10462483, 10844594, 11036073, 11131279, 11254551, 11399519, 11438703, 11469895, 11474579, 11594750, 11711492, 11724787, 11732012, 11755929, 11903618, 12057007, 12417260, 12502498, 12595462, 12667961, 12950447, 14530348, 14630716, 14638407, 14754879, 14978160, 15170030, 15350552, 15582593, 15683737, 15753535, 15890551, 16140971, 16259964, 16274887, 16283237, 16318585, 16527246, 16687394, 16878024, 17035338, 17041221, 17081374, 17113796, 17158780, 17340133, 17681838, 17720813, 18041089, 18057724, 18212534, 19002103, 19323834, 19766095, 20022949, 20159982, 20510882, 20600530, 20637660, 21311674, 21430289, 22949549, 23029446, 23085209, 23454417, 23554653, 23812491, 24144353, 24333653, 24341698, 24360823, 24968300, 7474651, 7493996, 7692452, 8569701, 8662618, 8760147, 8830655, 8903404, 8943252, 9065784, 9307029, 9435553, 9452998, 9614127, 9679644, 9685183, 9712833, 9754583, 9754830, 9824673]
16. NFKB1+RELA complex induces transcription of NOS2 [ExTRI, GEREDB, KEGG-MEDICUS, NTNU.Curated, Pavlidis2021, TFactS, TRRUST; PMID 10079054, 10085153, 10202009, 10229863, 10334927, 10393859, 10462483, 10844594, 11036073, 11131279, 11254551, 11399519, 11438703, 11469895, 11474579, 11594750, 11711492, 11724787, 11732012, 11755929, 11903618, 12057007, 12417260, 12502498, 12595462, 12667961, 12950447, 14530348, 14630716, 14638407, 14754879, 14978160, 15170030, 15350552, 15582593, 15683737, 15753535, 15890551, 16140971, 16259964, 16274887, 16283237, 16318585, 16527246, 16687394, 16878024, 17035338, 17041221, 17081374, 17113796, 17158780, 17340133, 17681838, 17720813, 18041089, 18057724, 18212534, 19002103, 19323834, 19766095, 20022949, 20159982, 20510882, 20600530, 20637660, 21311674, 21430289, 22949549, 23029446, 23085209, 23454417, 23554653, 23812491, 24144353, 24333653, 24341698, 24360823, 24968300, 7474651, 7493996, 7692452, 8569701, 8662618, 8760147, 8830655, 8903404, 8943252, 9065784, 9307029, 9435553, 9452998, 9614127, 9679644, 9685183, 9712833, 9754583, 9754830, 9824673]
17. NFKB1+RELB complex induces transcription of NOS2 [ExTRI, GEREDB, NTNU.Curated, Pavlidis2021, TFactS, TRRUST; PMID 10079054, 10085153, 10202009, 10229863, 10334927, 10393859, 10462483, 10844594, 11036073, 11131279, 11254551, 11399519, 11438703, 11469895, 11474579, 11594750, 11711492, 11724787, 11732012, 11755929, 11903618, 12057007, 12417260, 12502498, 12595462, 12667961, 12950447, 14530348, 14630716, 14638407, 14754879, 14978160, 15170030, 15350552, 15582593, 15683737, 15753535, 15890551, 16140971, 16259964, 16274887, 16283237, 16318585, 16527246, 16687394, 16878024, 17035338, 17041221, 17081374, 17113796, 17158780, 17340133, 17681838, 17720813, 18041089, 18057724, 18212534, 19002103, 19323834, 19766095, 20022949, 20159982, 20510882, 20600530, 20637660, 21311674, 21430289, 22949549, 23029446, 23085209, 23454417, 23554653, 23812491, 24144353, 24333653, 24341698, 24360823, 24968300, 7474651, 7493996, 7692452, 8569701, 8662618, 8760147, 8830655, 8903404, 8943252, 9065784, 9307029, 9435553, 9452998, 9614127, 9679644, 9685183, 9712833, 9754583, 9754830, 9824673]
18. NFKB2 complex induces transcription of NOS2 [ExTRI, GEREDB, NTNU.Curated, Pavlidis2021, TFactS, TRRUST; PMID 10079054, 10085153, 10202009, 10229863, 10334927, 10393859, 10462483, 10844594, 11036073, 11131279, 11254551, 11399519, 11438703, 11469895, 11474579, 11594750, 11711492, 11724787, 11732012, 11755929, 11903618, 12057007, 12417260, 12502498, 12595462, 12667961, 12950447, 14530348, 14630716, 14638407, 14754879, 14978160, 15170030, 15350552, 15582593, 15683737, 15753535, 15890551, 16140971, 16259964, 16274887, 16283237, 16318585, 16527246, 16687394, 16878024, 17035338, 17041221, 17081374, 17113796, 17158780, 17340133, 17681838, 17720813, 18041089, 18057724, 18212534, 19002103, 19323834, 19766095, 20022949, 20159982, 20510882, 20600530, 20637660, 21311674, 21430289, 22949549, 23029446, 23085209, 23454417, 23554653, 23812491, 24144353, 24333653, 24341698, 24360823, 24968300, 7474651, 7493996, 7692452, 8569701, 8662618, 8760147, 8830655, 8903404, 8943252, 9065784, 9307029, 9435553, 9452998, 9614127, 9679644, 9685183, 9712833, 9754583, 9754830, 9824673]
19. NFKB2+REL complex induces transcription of NOS2 [ExTRI, GEREDB, NTNU.Curated, Pavlidis2021, TFactS, TRRUST; PMID 10079054, 10085153, 10202009, 10229863, 10334927, 10393859, 10462483, 10844594, 11036073, 11131279, 11254551, 11399519, 11438703, 11469895, 11474579, 11594750, 11711492, 11724787, 11732012, 11755929, 11903618, 12057007, 12417260, 12502498, 12595462, 12667961, 12950447, 14530348, 14630716, 14638407, 14754879, 14978160, 15170030, 15350552, 15582593, 15683737, 15753535, 15890551, 16140971, 16259964, 16274887, 16283237, 16318585, 16527246, 16687394, 16878024, 17035338, 17041221, 17081374, 17113796, 17158780, 17340133, 17681838, 17720813, 18041089, 18057724, 18212534, 19002103, 19323834, 19766095, 20022949, 20159982, 20510882, 20600530, 20637660, 21311674, 21430289, 22949549, 23029446, 23085209, 23454417, 23554653, 23812491, 24144353, 24333653, 24341698, 24360823, 24968300, 7474651, 7493996, 7692452, 8569701, 8662618, 8760147, 8830655, 8903404, 8943252, 9065784, 9307029, 9435553, 9452998, 9614127, 9679644, 9685183, 9712833, 9754583, 9754830, 9824673]
20. NFKB2+RELA complex induces transcription of NOS2 [ExTRI, GEREDB, NTNU.Curated, Pavlidis2021, TFactS, TRRUST; PMID 10079054, 10085153, 10202009, 10229863, 10334927, 10393859, 10462483, 10844594, 11036073, 11131279, 11254551, 11399519, 11438703, 11469895, 11474579, 11594750, 11711492, 11724787, 11732012, 11755929, 11903618, 12057007, 12417260, 12502498, 12595462, 12667961, 12950447, 14530348, 14630716, 14638407, 14754879, 14978160, 15170030, 15350552, 15582593, 15683737, 15753535, 15890551, 16140971, 16259964, 16274887, 16283237, 16318585, 16527246, 16687394, 16878024, 17035338, 17041221, 17081374, 17113796, 17158780, 17340133, 17681838, 17720813, 18041089, 18057724, 18212534, 19002103, 19323834, 19766095, 20022949, 20159982, 20510882, 20600530, 20637660, 21311674, 21430289, 22949549, 23029446, 23085209, 23454417, 23554653, 23812491, 24144353, 24333653, 24341698, 24360823, 24968300, 7474651, 7493996, 7692452, 8569701, 8662618, 8760147, 8830655, 8903404, 8943252, 9065784, 9307029, 9435553, 9452998, 9614127, 9679644, 9685183, 9712833, 9754583, 9754830, 9824673]
21. NFKB2+RELB complex induces transcription of NOS2 [ExTRI, GEREDB, NTNU.Curated, Pavlidis2021, TFactS, TRRUST; PMID 10079054, 10085153, 10202009, 10229863, 10334927, 10393859, 10462483, 10844594, 11036073, 11131279, 11254551, 11399519, 11438703, 11469895, 11474579, 11594750, 11711492, 11724787, 11732012, 11755929, 11903618, 12057007, 12417260, 12502498, 12595462, 12667961, 12950447, 14530348, 14630716, 14638407, 14754879, 14978160, 15170030, 15350552, 15582593, 15683737, 15753535, 15890551, 16140971, 16259964, 16274887, 16283237, 16318585, 16527246, 16687394, 16878024, 17035338, 17041221, 17081374, 17113796, 17158780, 17340133, 17681838, 17720813, 18041089, 18057724, 18212534, 19002103, 19323834, 19766095, 20022949, 20159982, 20510882, 20600530, 20637660, 21311674, 21430289, 22949549, 23029446, 23085209, 23454417, 23554653, 23812491, 24144353, 24333653, 24341698, 24360823, 24968300, 7474651, 7493996, 7692452, 8569701, 8662618, 8760147, 8830655, 8903404, 8943252, 9065784, 9307029, 9435553, 9452998, 9614127, 9679644, 9685183, 9712833, 9754583, 9754830, 9824673]
22. REL complex induces transcription of NOS2 [ExTRI, GEREDB, NTNU.Curated, Pavlidis2021, TFactS, TRRUST; PMID 10079054, 10085153, 10202009, 10229863, 10334927, 10393859, 10462483, 10844594, 11036073, 11131279, 11254551, 11399519, 11438703, 11469895, 11474579, 11594750, 11711492, 11724787, 11732012, 11755929, 11903618, 12057007, 12417260, 12502498, 12595462, 12667961, 12950447, 14530348, 14630716, 14638407, 14754879, 14978160, 15170030, 15350552, 15582593, 15683737, 15753535, 15890551, 16140971, 16259964, 16274887, 16283237, 16318585, 16527246, 16687394, 16878024, 17035338, 17041221, 17081374, 17113796, 17158780, 17340133, 17681838, 17720813, 18041089, 18057724, 18212534, 19002103, 19323834, 19766095, 20022949, 20159982, 20510882, 20600530, 20637660, 21311674, 21430289, 22949549, 23029446, 23085209, 23454417, 23554653, 23812491, 24144353, 24333653, 24341698, 24360823, 24968300, 7474651, 7493996, 7692452, 8569701, 8662618, 8760147, 8830655, 8903404, 8943252, 9065784, 9307029, 9435553, 9452998, 9614127, 9679644, 9685183, 9712833, 9754583, 9754830, 9824673]
23. RELA complex induces transcription of NOS2 [ExTRI, GEREDB, NTNU.Curated, Pavlidis2021, TFactS, TRRUST; PMID 10079054, 10085153, 10202009, 10229863, 10334927, 10393859, 10462483, 10844594, 11036073, 11131279, 11254551, 11399519, 11438703, 11469895, 11474579, 11594750, 11711492, 11724787, 11732012, 11755929, 11903618, 12057007, 12417260, 12502498, 12595462, 12667961, 12950447, 14530348, 14630716, 14638407, 14754879, 14978160, 15170030, 15350552, 15582593, 15683737, 15753535, 15890551, 16140971, 16259964, 16274887, 16283237, 16318585, 16527246, 16687394, 16878024, 17035338, 17041221, 17081374, 17113796, 17158780, 17340133, 17681838, 17720813, 18041089, 18057724, 18212534, 19002103, 19323834, 19766095, 20022949, 20159982, 20510882, 20600530, 20637660, 21311674, 21430289, 22949549, 23029446, 23085209, 23454417, 23554653, 23812491, 24144353, 24333653, 24341698, 24360823, 24968300, 7474651, 7493996, 7692452, 8569701, 8662618, 8760147, 8830655, 8903404, 8943252, 9065784, 9307029, 9435553, 9452998, 9614127, 9679644, 9685183, 9712833, 9754583, 9754830, 9824673]
24. RELA+RELB complex induces transcription of NOS2 [ExTRI, GEREDB, NTNU.Curated, Pavlidis2021, TFactS, TRRUST; PMID 10079054, 10085153, 10202009, 10229863, 10334927, 10393859, 10462483, 10844594, 11036073, 11131279, 11254551, 11399519, 11438703, 11469895, 11474579, 11594750, 11711492, 11724787, 11732012, 11755929, 11903618, 12057007, 12417260, 12502498, 12595462, 12667961, 12950447, 14530348, 14630716, 14638407, 14754879, 14978160, 15170030, 15350552, 15582593, 15683737, 15753535, 15890551, 16140971, 16259964, 16274887, 16283237, 16318585, 16527246, 16687394, 16878024, 17035338, 17041221, 17081374, 17113796, 17158780, 17340133, 17681838, 17720813, 18041089, 18057724, 18212534, 19002103, 19323834, 19766095, 20022949, 20159982, 20510882, 20600530, 20637660, 21311674, 21430289, 22949549, 23029446, 23085209, 23454417, 23554653, 23812491, 24144353, 24333653, 24341698, 24360823, 24968300, 7474651, 7493996, 7692452, 8569701, 8662618, 8760147, 8830655, 8903404, 8943252, 9065784, 9307029, 9435553, 9452998, 9614127, 9679644, 9685183, 9712833, 9754583, 9754830, 9824673]
25. RELB complex induces transcription of NOS2 [ExTRI, GEREDB, NTNU.Curated, Pavlidis2021, TFactS, TRRUST; PMID 10079054, 10085153, 10202009, 10229863, 10334927, 10393859, 10462483, 10844594, 11036073, 11131279, 11254551, 11399519, 11438703, 11469895, 11474579, 11594750, 11711492, 11724787, 11732012, 11755929, 11903618, 12057007, 12417260, 12502498, 12595462, 12667961, 12950447, 14530348, 14630716, 14638407, 14754879, 14978160, 15170030, 15350552, 15582593, 15683737, 15753535, 15890551, 16140971, 16259964, 16274887, 16283237, 16318585, 16527246, 16687394, 16878024, 17035338, 17041221, 17081374, 17113796, 17158780, 17340133, 17681838, 17720813, 18041089, 18057724, 18212534, 19002103, 19323834, 19766095, 20022949, 20159982, 20510882, 20600530, 20637660, 21311674, 21430289, 22949549, 23029446, 23085209, 23454417, 23554653, 23812491, 24144353, 24333653, 24341698, 24360823, 24968300, 7474651, 7493996, 7692452, 8569701, 8662618, 8760147, 8830655, 8903404, 8943252, 9065784, 9307029, 9435553, 9452998, 9614127, 9679644, 9685183, 9712833, 9754583, 9754830, 9824673]
26. REL+RELA complex induces transcription of NOS2 [ExTRI, GEREDB, NTNU.Curated, Pavlidis2021, TFactS, TRRUST; PMID 10079054, 10085153, 10202009, 10229863, 10334927, 10393859, 10462483, 10844594, 11036073, 11131279, 11254551, 11399519, 11438703, 11469895, 11474579, 11594750, 11711492, 11724787, 11732012, 11755929, 11903618, 12057007, 12417260, 12502498, 12595462, 12667961, 12950447, 14530348, 14630716, 14638407, 14754879, 14978160, 15170030, 15350552, 15582593, 15683737, 15753535, 15890551, 16140971, 16259964, 16274887, 16283237, 16318585, 16527246, 16687394, 16878024, 17035338, 17041221, 17081374, 17113796, 17158780, 17340133, 17681838, 17720813, 18041089, 18057724, 18212534, 19002103, 19323834, 19766095, 20022949, 20159982, 20510882, 20600530, 20637660, 21311674, 21430289, 22949549, 23029446, 23085209, 23454417, 23554653, 23812491, 24144353, 24333653, 24341698, 24360823, 24968300, 7474651, 7493996, 7692452, 8569701, 8662618, 8760147, 8830655, 8903404, 8943252, 9065784, 9307029, 9435553, 9452998, 9614127, 9679644, 9685183, 9712833, 9754583, 9754830, 9824673]
27. REL+RELB complex induces transcription of NOS2 [ExTRI, GEREDB, NTNU.Curated, Pavlidis2021, TFactS, TRRUST; PMID 10079054, 10085153, 10202009, 10229863, 10334927, 10393859, 10462483, 10844594, 11036073, 11131279, 11254551, 11399519, 11438703, 11469895, 11474579, 11594750, 11711492, 11724787, 11732012, 11755929, 11903618, 12057007, 12417260, 12502498, 12595462, 12667961, 12950447, 14530348, 14630716, 14638407, 14754879, 14978160, 15170030, 15350552, 15582593, 15683737, 15753535, 15890551, 16140971, 16259964, 16274887, 16283237, 16318585, 16527246, 16687394, 16878024, 17035338, 17041221, 17081374, 17113796, 17158780, 17340133, 17681838, 17720813, 18041089, 18057724, 18212534, 19002103, 19323834, 19766095, 20022949, 20159982, 20510882, 20600530, 20637660, 21311674, 21430289, 22949549, 23029446, 23085209, 23454417, 23554653, 23812491, 24144353, 24333653, 24341698, 24360823, 24968300, 7474651, 7493996, 7692452, 8569701, 8662618, 8760147, 8830655, 8903404, 8943252, 9065784, 9307029, 9435553, 9452998, 9614127, 9679644, 9685183, 9712833, 9754583, 9754830, 9824673]
28. STAT1 (Signal transducer and activator of transcription 1-alpha/beta) induces transcription of NOS2 [DoRothEA-A, ExTRI, KEGG, ORegAnno, PAZAR, Pavlidis2021, RegNetwork, SIGNOR, TRED, TRRUST, DoRothEA confidence A; PMID 10848596, 10882409, 11438703, 12162464, 12417260, 12586443, 12902503, 14530341, 14722242, 16140971, 16284791, 16318585, 17158780, 17689680, 17997753, 18656624, 19029990, 20510882, 20637660, 20889505, 21430289, 23419754, 24014650, 24248598, 8995425]
29. RELA (Transcription factor p65) induces transcription of NOS2 [ExTRI, GEREDB, KEGG, NTNU.Curated, RegNetwork, TFactS, TRED, TRRUST, DoRothEA confidence A; PMID 10085153, 11036073, 12057007, 14978160, 15170030, 15350552, 16169848, 16283237, 16318585, 17035338, 17041221, 17068060, 17081374, 17720813, 18057724, 18596035, 19766095, 20600530, 23085209, 24014650, 24360823, 9685183, 9712833, 9754583]
30. FOSB+JUN complex represses transcription of NOS2 [ExTRI, GEREDB, TRRUST; PMID 10079054, 10848596, 11112784, 11741294, 12788789, 14565925, 14686613, 14962367, 16025135, 16188363, 16259964, 16274887, 16687394, 18716665, 20388952, 20430007, 8569701, 8603591, 9712833, 9776360]
31. FOSB+JUNB complex represses transcription of NOS2 [ExTRI, GEREDB, TRRUST; PMID 10079054, 10848596, 11112784, 11741294, 12788789, 14565925, 14686613, 14962367, 16025135, 16188363, 16259964, 16274887, 16687394, 18716665, 20388952, 20430007, 8569701, 8603591, 9712833, 9776360]
32. FOSB+JUND complex represses transcription of NOS2 [ExTRI, GEREDB, TRRUST; PMID 10079054, 10848596, 11112784, 11741294, 12788789, 14565925, 14686613, 14962367, 16025135, 16188363, 16259964, 16274887, 16687394, 18716665, 20388952, 20430007, 8569701, 8603591, 9712833, 9776360]
33. FOSL1+JUN complex represses transcription of NOS2 [ExTRI, GEREDB, TRRUST; PMID 10079054, 10848596, 11112784, 11741294, 12788789, 14565925, 14686613, 14962367, 16025135, 16188363, 16259964, 16274887, 16687394, 18716665, 20388952, 20430007, 8569701, 8603591, 9712833, 9776360]
34. FOSL1+JUNB complex represses transcription of NOS2 [ExTRI, GEREDB, TRRUST; PMID 10079054, 10848596, 11112784, 11741294, 12788789, 14565925, 14686613, 14962367, 16025135, 16188363, 16259964, 16274887, 16687394, 18716665, 20388952, 20430007, 8569701, 8603591, 9712833, 9776360]
35. FOSL1+JUND complex represses transcription of NOS2 [ExTRI, GEREDB, TRRUST; PMID 10079054, 10848596, 11112784, 11741294, 12788789, 14565925, 14686613, 14962367, 16025135, 16188363, 16259964, 16274887, 16687394, 18716665, 20388952, 20430007, 8569701, 8603591, 9712833, 9776360]
36. FOSL2+JUN complex represses transcription of NOS2 [ExTRI, GEREDB, TRRUST; PMID 10079054, 10848596, 11112784, 11741294, 12788789, 14565925, 14686613, 14962367, 16025135, 16188363, 16259964, 16274887, 16687394, 18716665, 20388952, 20430007, 8569701, 8603591, 9712833, 9776360]
37. FOSL2+JUNB complex represses transcription of NOS2 [ExTRI, GEREDB, TRRUST; PMID 10079054, 10848596, 11112784, 11741294, 12788789, 14565925, 14686613, 14962367, 16025135, 16188363, 16259964, 16274887, 16687394, 18716665, 20388952, 20430007, 8569701, 8603591, 9712833, 9776360]
38. FOSL2+JUND complex represses transcription of NOS2 [ExTRI, GEREDB, TRRUST; PMID 10079054, 10848596, 11112784, 11741294, 12788789, 14565925, 14686613, 14962367, 16025135, 16188363, 16259964, 16274887, 16687394, 18716665, 20388952, 20430007, 8569701, 8603591, 9712833, 9776360]
39. FOS+JUN complex represses transcription of NOS2 [ExTRI, GEREDB, TRRUST; PMID 10079054, 10848596, 11112784, 11741294, 12788789, 14565925, 14686613, 14962367, 16025135, 16188363, 16259964, 16274887, 16687394, 18716665, 20388952, 20430007, 8569701, 8603591, 9712833, 9776360]
40. FOS+JUNB complex represses transcription of NOS2 [ExTRI, GEREDB, TRRUST; PMID 10079054, 10848596, 11112784, 11741294, 12788789, 14565925, 14686613, 14962367, 16025135, 16188363, 16259964, 16274887, 16687394, 18716665, 20388952, 20430007, 8569701, 8603591, 9712833, 9776360]
41. FOS+JUND complex represses transcription of NOS2 [ExTRI, GEREDB, TRRUST; PMID 10079054, 10848596, 11112784, 11741294, 12788789, 14565925, 14686613, 14962367, 16025135, 16188363, 16259964, 16274887, 16687394, 18716665, 20388952, 20430007, 8569701, 8603591, 9712833, 9776360]
42. JUN complex represses transcription of NOS2 [ExTRI, GEREDB, TRRUST; PMID 10079054, 10848596, 11112784, 11741294, 12788789, 14565925, 14686613, 14962367, 16025135, 16188363, 16259964, 16274887, 16687394, 18716665, 20388952, 20430007, 8569701, 8603591, 9712833, 9776360]
43. JUNB complex represses transcription of NOS2 [ExTRI, GEREDB, TRRUST; PMID 10079054, 10848596, 11112784, 11741294, 12788789, 14565925, 14686613, 14962367, 16025135, 16188363, 16259964, 16274887, 16687394, 18716665, 20388952, 20430007, 8569701, 8603591, 9712833, 9776360]
44. JUNB+JUND complex represses transcription of NOS2 [ExTRI, GEREDB, TRRUST; PMID 10079054, 10848596, 11112784, 11741294, 12788789, 14565925, 14686613, 14962367, 16025135, 16188363, 16259964, 16274887, 16687394, 18716665, 20388952, 20430007, 8569701, 8603591, 9712833, 9776360]
45. JUND complex represses transcription of NOS2 [ExTRI, GEREDB, TRRUST; PMID 10079054, 10848596, 11112784, 11741294, 12788789, 14565925, 14686613, 14962367, 16025135, 16188363, 16259964, 16274887, 16687394, 18716665, 20388952, 20430007, 8569701, 8603591, 9712833, 9776360]
46. JUN+JUNB complex represses transcription of NOS2 [ExTRI, GEREDB, TRRUST; PMID 10079054, 10848596, 11112784, 11741294, 12788789, 14565925, 14686613, 14962367, 16025135, 16188363, 16259964, 16274887, 16687394, 18716665, 20388952, 20430007, 8569701, 8603591, 9712833, 9776360]
47. JUN+JUND complex represses transcription of NOS2 [ExTRI, GEREDB, TRRUST; PMID 10079054, 10848596, 11112784, 11741294, 12788789, 14565925, 14686613, 14962367, 16025135, 16188363, 16259964, 16274887, 16687394, 18716665, 20388952, 20430007, 8569701, 8603591, 9712833, 9776360]
48. IRF1 (Interferon regulatory factor 1) induces transcription of NOS2 [ExTRI, GEREDB, NTNU.Curated; PMID 10075021, 10356322, 10852612, 10882409, 11042347, 11325839, 11399519, 12429737, 12902503, 16140971, 16284791, 17723228, 19281374, 19628072, 20510882, 23419754, 7520478, 9305901, 9307029]
49. NFKB1 (Nuclear factor NF-kappa-B p105 subunit) induces transcription of NOS2 [ExTRI, KEGG, Pavlidis2021, RegNetwork, TFactS, TRED, TRRUST, DoRothEA confidence A; PMID 10085153, 11036073, 11438703, 12595462, 15170030, 15350552, 16283237, 16318585, 17081374, 17720813, 18057724, 19766095, 22949549, 23646894, 24360823, 9685183, 9754583]
50. JUN (Transcription factor Jun) activates (majority of sources) or inhibits NOS2 [ExTRI, HOCOMOCO, JASPAR, RegNetwork, TRED, TRRUST, DoRothEA confidence A; PMID 11254551, 12020969, 12788789, 14686613, 14962367, 16421203, 16771680, 17105733, 17940019, 18596035, 9776360]
51. HIF1A (Hypoxia-inducible factor 1-alpha) induces transcription of NOS2 [ExTRI, GEREDB, KEGG, RegNetwork, TRED, DoRothEA confidence A; PMID 10679484, 11325839, 12154035, 16306444, 16325051, 18339887, 20079239, 25156364, 9115299, 9486205]
52. STAT3 (Signal transducer and activator of transcription 3) induces transcription of NOS2 [ExTRI, GEREDB, NTNU.Curated, RegNetwork, TRED, DoRothEA confidence D; PMID 12057007, 14978160, 17438334, 19403642, 20510882, 22674257, 23590833]
53. FOS (Protein c-Fos) activates (majority of sources) or inhibits NOS2 [ExTRI, GEREDB, PAZAR, TRRUST, DoRothEA confidence A; PMID 12788789, 14565925, 14686613, 7679081, 8603591, 9776360]
54. CEBPG (CCAAT/enhancer-binding protein gamma) induces transcription of NOS2 [ExTRI, NTNU.Curated; PMID 10198420, 11474579, 12048217, 14754879, 19323834]
55. HMGA1 (High mobility group protein HMG-I/HMG-Y) induces transcription of NOS2 [ExTRI, NTNU.Curated; PMID 10085153, 11056164, 14630716, 18279675, 18937643]
56. POU2F1 (POU domain, class 2, transcription factor 1) induces transcription of NOS2 [ExTRI, GEREDB, HTRI, HTRIdb, NTNU.Curated, DoRothEA confidence D; PMID 11134960, 14630716, 19467240, 22349263, 24459328]
57. PPARA (Peroxisome proliferator-activated receptor alpha) represses transcription of NOS2 [ExTRI, GEREDB, NTNU.Curated; PMID 12093797, 15539630, 15950726, 17492134, 17891158]
58. PPARG (Peroxisome proliferator-activated receptor gamma) represses transcription of NOS2 [ExTRI, GEREDB, NTNU.Curated; PMID 10848596, 11595817, 15950726, 19997048]
59. REL (Proto-oncogene c-Rel) induces transcription of NOS2 [ExTRI, NTNU.Curated; PMID 10079054, 23646894, 24360823, 7537042]
60. TP53 (Cellular tumor antigen p53) represses transcription of NOS2 [ExTRI, RegNetwork, TFactS, TRED, DoRothEA confidence A; PMID 11092782, 11131279, 8637893, 9194524]
61. KLF6 (Krueppel-like factor 6) induces transcription of NOS2 [DoRothEA-A, ExTRI, HTRI, HTRIdb, TRRUST, DoRothEA confidence A; PMID 12590140, 22711891, 23831683]
62. STAT6 (Signal transducer and activator of transcription 6) represses transcription of NOS2 [ExTRI, GEREDB, NTNU.Curated; PMID 10882409, 16189417, 24459328]
63. ETS1 (Protein C-ets-1) induces transcription of NOS2 [ExTRI, NTNU.Curated; PMID 11768239, 12896968]
64. JUND (Transcription factor JunD) induces transcription of NOS2 [ExTRI, HOCOMOCO, JASPAR, TRRUST, DoRothEA confidence A; PMID 12788789, 14686613]
65. STAT2 (Signal transducer and activator of transcription 2) induces transcription of NOS2 [ExTRI, TRRUST, DoRothEA confidence D; PMID 12586443, 17997753]
66. TCF7L2 (Transcription factor 7-like 2) induces transcription of NOS2 [NTNU.Curated, TFactS; PMID 11935128, 16849547]
67. YY1 (Transcriptional repressor protein YY1) represses transcription of NOS2 [DoRothEA-A, ExTRI, HTRI, HTRIdb, NTNU.Curated, TRRUST, DoRothEA confidence A; PMID 19402223, 20430007]
68. APC (Adenomatous polyposis coli protein) induces transcription of NOS2 [TRRUST; PMID 11935128]
69. CEBPA (CCAAT/enhancer-binding protein alpha) induces transcription of NOS2 [NTNU.Curated, RegNetwork, TRED, DoRothEA confidence D; PMID 14754879]
70. CTNNB1 (Catenin beta-1) induces transcription of NOS2 [TFactS; PMID 16849547]
71. FOSL2 (Fos-related antigen 2) induces transcription of NOS2 [HOCOMOCO, TRRUST, DoRothEA confidence A; PMID 12788789]
72. GLI3 (Transcription activator GLI3) represses transcription of NOS2 [ExTRI, Pavlidis2021; PMID 19667090]
73. IKBKB (Inhibitor of nuclear factor kappa-B kinase subunit beta) represses transcription of NOS2 [TRRUST; PMID 17478759]
74. IKZF1 (DNA-binding protein Ikaros) represses transcription of NOS2 [ExTRI, NTNU.Curated; PMID 18818879]
75. IRF2 (Interferon regulatory factor 2) represses transcription of NOS2 [ExTRI, NTNU.Curated; PMID 10075021]
76. KLF5 (Krueppel-like factor 5) induces transcription of NOS2 [ExTRI, NTNU.Curated; PMID 16102021]
77. LEF1 (Lymphoid enhancer-binding factor 1) induces transcription of NOS2 [ExTRI, NTNU.Curated; PMID 11935128]
78. MTA1 (Metastasis-associated protein MTA1) induces transcription of NOS2 [ExTRI, TRRUST; PMID 20022949]
79. NFE2L1 (Endoplasmic reticulum membrane sensor NFE2L1) induces transcription of NOS2 [ExTRI, NTNU.Curated; PMID 17928287]
80. NFKBIA (NF-kappa-B inhibitor alpha) represses transcription of NOS2 [TRRUST; PMID 17478759]
81. SMAD3 (SMAD family member 3) represses transcription of NOS2 [ExTRI, GEREDB, NTNU.Curated; PMID 14754879]
82. SRF (Serum response factor) represses transcription of NOS2 [ExTRI, GEREDB, NTNU.Curated; PMID 11502570]
83. USF1 (Upstream stimulatory factor 1) represses transcription of NOS2 [ExTRI, NTNU.Curated; PMID 12225970]
84. USF2 (Upstream stimulatory factor 2) represses transcription of NOS2 [ExTRI, NTNU.Curated; PMID 12225970]
85. XBP1 (X-box-binding protein 1) induces transcription of NOS2 [ExTRI, GEREDB, TRRUST, DoRothEA confidence D; PMID 20637858]
86. hsa-miR-26a-5p targets the mRNA of NOS2 [miRTarBase; PMID 23338972, 26854724]
87. hsa-miR-155-5p targets the mRNA of NOS2 [miRTarBase; PMID 33318876]
88. Phosphorylation at Tyr151 by SRC [PhosphoSite, RLIMS-P, SIGNOR; PMID 19875457, 20015194]
89. Phosphorylation at Ser745 by MAPK3 [PhosphoSite, SIGNOR; PMID 17804409]
90. Phosphorylation at Tyr1055 by SRC [PhosphoSite, RLIMS-P, Sparser; PMID 20015194]
91. Binding partners, no direction known: CALM1 [HINT, InnateDB, Lit-BM-17, Wang; PMID 22486744, 28121131, 19358819, 23438482]; CALM2 [InnateDB, Lit-BM-17, Wang; PMID 19358819, 22486744, 23438482]; CALM3 [HINT, InnateDB, Lit-BM-17, Wang; PMID 19737939, 22486744, 19358819, 23438482]; NHERF1 [HINT, HPRD, InnateDB; PMID 12080081, 17507652]; NOS2 [BioGRID, HINT, HPRD, InnateDB, Lit-BM-17; PMID 11517317, 10074942, 10409685, 18849972, 19364813, 19737939, 25089924, 9875848, 14614131, 23438482]

Intercellular roles and location: intracellular, receptor